Reaction: hydrogencarbonate [side 1] + 3,3',5'-triiodo-L-thyronine [side 2] + glutathione [side 1] = hydrogencarbonate [side 2] + 3,3',5'-triiodo-L-thyronine [side 1] + glutathione [side 2]
Mass and charge balanced. Transport between compartments.
Compounds:
- hydrogencarbonate (MNXM1094693; chebi:17544), CHO3, charge -1, SMILES [H]OC(=O)[O-]
- 3,3',5'-triiodo-L-thyronine (MNXM1102093; chebi:57261), C15H12I3NO4, charge 0, SMILES [NH3+][C@@H](CC1=CC(I)=C(OC2=CC(I)=C(O)C(I)=C2)C=C1)C(=O)[O-]
- glutathione (MNXM490899; chebi:57925), C10H16N3O6S, charge -1, SMILES [NH3+][C@@H](CCC(=O)N[C@@H](CS)C(=O)NCC(=O)[O-])C(=O)[O-]

The same reaction in each source database:
- BiGG: Reduced glutathione [extracellular] + Bicarbonate [extracellular] + Reverse-triiodthyronine [cytosol] = Reduced glutathione [cytosol] + Bicarbonate [cytosol] + Reverse-triiodthyronine [extracellular]
- VMH: Bicarbonate [cytosol] + Reduced glutathione [cytosol] + reverse-triiodthyronine [extracellular] => Bicarbonate [extracellular] + Reduced glutathione [extracellular] + reverse-triiodthyronine [cytosol]

Names: Resistance-Nodulation-Cell Division (RND)
EC numbers: 2.A.60.1.14
Source identifiers: BiGG r2196, VMH r2196
MetaNetX MNXR106093
